IARS2: pathway-derived functional interactions
Reactome functional interaction network. Organism: Homo sapiens.

- IARS2 is functionally linked, without direction, to [same complex, shared input] LONP1.